Curated chemical-gene interactions, Comparative Toxicogenomics Database
Organism: Homo sapiens

Interactions in context:
- the compound results in increased expression of and results in increased secretion of CXCL8 protein (PMID 19720135)
- the compound results in increased expression of and results in increased secretion of IL6 protein (PMID 19720135)

Compound: decane (MeSH C012867)
